Mediation of the Childhood Trauma Questionnaire (CTQ) → functional movement disorder (FMD) association by affective symptoms
Developmental trauma in functional motor disorder: the mediating roles of affective symptoms and multimorbidity. Petr Sojka, et al. Psychol Med. 2026;56(NA). PMC13079214, F2

Mediation of the Childhood Trauma Questionnaire (CTQ) → functional movement disorder (FMD) association by affective symptoms. Bayesian structural equation model illustrating indirect and direct pathways between childhood trauma and FMD symptom burden. The latent variable CTQ represents the five Childhood Trauma Questionnaire subscales: EA = emotional abuse, EN = emotional neglect, PA = physical abuse, PN = physical neglect, and SA = sexual abuse. The latent variable DEPANX captures affective symptoms, indexed by the Beck Depression Inventory–II (BDI-II) and the State–Trait Anxiety Inventory – Trait form (STAI). The latent variable FMD reflects functional symptom severity, measured by the Subjective Motor Symptom Severity Scale (SMSS), Cognitive Complaints Questionnaire (QPC), Fatigue Severity Scale (FSS), and Pain. Standardized path coefficients are shown adjacent to arrows. The direct path from CTQ to FMD is negligible, whereas the indirect path via DEPANX is robust, indicating full mediation by affective symptoms
